Organism: Mus musculus

Ligands in cell-cell communication lists:
1. Agt (Angiotensinogen): listed by NicheNet v1; predicted
2. Avp (Vasopressin-neurophysin 2-copeptin): listed by NicheNet v1; predicted
3. Cck (Cholecystokinin): listed by NicheNet v1; predicted
4. Edn1 (Endothelin-1): listed by NicheNet v1; predicted
5. Edn2 (Endothelin-2): listed by NicheNet v1; predicted
6. Edn3 (Endothelin-3): listed by NicheNet v1; predicted
7. F2 (Prothrombin): listed by NicheNet v1; predicted
8. Gast (Gastrin): listed by NicheNet v1; predicted
9. Gcg (Pro-glucagon): listed by NicheNet v1; predicted
10. Ghrl (Appetite-regulating hormone): listed by NicheNet v1; predicted
11. Gnrh1 (Progonadoliberin-1): listed by NicheNet v1; predicted
12. Grp (Gastrin-releasing peptide): listed by NicheNet v1; predicted
13. Hcrt (Hypocretin neuropeptide precursor): listed by NicheNet v1; predicted
14. LTC4 (made or released through Alox5ap+Alox5+Ltc4s+Akr1c6+Akr1c18): listed by CellChatDB v2; CysLTs signalling; non-protein signaling; PMID 33753496
15. LTD4 (made or released through Ggt1+Ggt5): listed by CellChatDB v2; CysLTs signalling; non-protein signaling; PMID 33753496
16. LTE4 (made or released through Dpep1): listed by CellChatDB v2; CysLTs signalling; non-protein signaling; PMID 33753496
17. LTE4 (made or released through Dpep2): listed by CellChatDB v2; CysLTs signalling; non-protein signaling; PMID 33753496
18. LTE4 (made or released through Dpep3): listed by CellChatDB v2; CysLTs signalling; non-protein signaling; PMID 33753496
19. Leukotriene C4: listed by MEBOCOST; metabolite receptor
20. Leukotriene D4: listed by MEBOCOST; metabolite receptor
21. Leukotriene E4: listed by MEBOCOST; metabolite receptor
22. Nmb (Neuromedin-B): listed by NicheNet v1; predicted
23. Npff (Pro-FMRFamide-related neuropeptide FF): listed by NicheNet v1; predicted
24. Nts (Neurotensin/neuromedin N): listed by NicheNet v1; predicted
25. Oxt (Oxytocin-neurophysin 1): listed by NicheNet v1; predicted
26. Pmch (Pro-MCH): listed by NicheNet v1; predicted
27. Prok1 (Prokineticin-1): listed by NicheNet v1; predicted
28. Qrfp (Orexigenic neuropeptide QRFP): listed by NicheNet v1; predicted
29. Saa1 (Serum amyloid A-1 protein): listed by NicheNet v1; predicted
30. Trh (Pro-thyrotropin-releasing hormone): listed by NicheNet v1; predicted
31. Uts2 (Urotensin-2): listed by NicheNet v1; predicted
32. Uts2b (Urotensin-2B): listed by NicheNet v1; predicted
33. Xcl1 (Lymphotactin): listed by NicheNet v1; predicted

Receptor: Cysltr2
Protein name: Cysteinyl leukotriene receptor 2